3-oxodecanoyl-acp (cpd11487) in ModelSEED biochemistry

formula C21H38N2O9PRS, charge -2, mass 525.0; SMILES *[NH2+][C@@H](COP(=O)([O-])OCC(C)(C)[C@@H](O)C(=O)NCCC(=O)NCCSC(=O)CC(=O)CCCCCCC)C(*)=O

Synonyms: 3-Oxodecanoyl-[acp]; 3-Oxodecanoyl-[acyl-carrier protein]; 3-oxo-decanoyl-ACPs; 3-oxodecanoyl-[ACP]; O-(S-3-oxodecanoylpantetheine-4'-phosphoryl)-L-serine residue; O-(S-3-oxodecanoylpantetheine-4'-phosphoryl)-L-serine(1-) residue; a 3-keto-decanoyl-[acp]; a 3-ketodecanoyl-[acp]

KEGG C05753; MetaCyc 3-oxo-decanoyl-ACPs; ChEBI 78464; BiGG 3odecACP

Formed in:
- NADP + (R)-3-Hydroxydecanoyl-[acyl-carrier protein] <=> NADPH + H+ + 3-oxodecanoyl-acp (rxn05338, EC 1.1.1.100, 2.3.1.85)
- Octanoyl-ACP + Malonyl-acyl-carrierprotein- <=> CO2 + 3-oxodecanoyl-acp + ACP (rxn05343, EC 2.3.1.179, 2.3.1.180)
- H+ + Malonyl-CoA + Octanoyl-ACP <=> CoA + CO2 + 3-oxodecanoyl-acp (rxn25739, EC 2.3.1.41)
- Octanoyl-CoA + Malonyl-acyl-carrierprotein- <=> CoA + CO2 + 3-oxodecanoyl-acp (rxn40059, EC 2.3.1.207)
Consumed in:
- NADPH + H+ + 3-oxodecanoyl-acp <=> NADP + 3-hydroxydecanoyl-acp (rxn12941)
- H+ + Anthranilate + 3-oxodecanoyl-acp <=> H2O + CO2 + ACP + 2-heptyl-4-quinolone (rxn13841)
- Anthranilyl-CoA + 3-oxodecanoyl-acp <=> CoA + CO2 + ACP + 2-heptyl-4(1H)-quinolone (rxn22188)
- Glycerone-phosphate + 3-oxodecanoyl-acp <=> ACP + 2-oxo-3-(phosphooxy)propyl 3-oxodecanoate (rxn41091, EC 2.3.1.ch)
- NADPH + H+ + 3-oxodecanoyl-acp <=> NADP + (3R)-hydroxydecanoyl-[ACP] (rxn51451)